Automatic matches of the figure's words to Homo sapiens gene names (unchecked): EGFR, CD24, NOTCH1, ADAM10, CD44, CCL5

Caption: This figure shows the role of EV-associated proteins in TNBC progression through various molecular interactions: 1. EGFR-EVs: promoting tumour growth and metastasis through dendritic cells and cytokines. EGFR activates the PI3K-AKT pathway, upregulating matrix metalloproteinases (MMPs), leading to tumour invasion, metastasis, and angiogenesis. Additionally, EGFR also activates the Ras/MAPK pathway, increasing MMP activity, resulting in ECM degradation and tumour progression. 2. CSF1-EVs: target tumour-associated macrophages (TAMs), stimulating their activity and enhancing tumour progression. 3. CCL5-EVs enhance the function of MDSCs and CAFs. MDSCs suppress T cell/NK cell activity, leading to immune evasion, while CAFs promote angiogenesis. 4. CD24-EVs: Suppress immune response by interacting with Siglec-10 on macrophages, thereby helping TNBC cells escape immune surveillance. 5. ADAM10-EVs: Regulate cell proliferation and adhesion by targeting Notch-1 and CD44 receptors, which contribute to tumour progression. 6. Cofilin-1-EV: Enhances tumour metastasis, further increasing the aggressiveness of TNBC
Paper: Extracellular vesicles in triple-negative breast cancer: current updates, challenges and future prospects. Prashant Kumar Tiwari, et al. Front Mol Biosci. 2025;12(NA). PMC12034555, F2
Pathway figure: This figure shows the role of EV-associated proteins in TNBC progression through various molecular interactions: 1
